Pathway: GMP biosynthesis
Organism: Blochmanniella floridana

Class: Purine metabolism

Sub-pathway: GMP from XMP (L-Gln route)
Step 1 of 1: GMP synthase [glutamine-hydrolyzing], gene guaA (Bfl527), UniProt Q7VRS2, EC 6.3.5.2
  XMP + L-glutamine + ATP + H2O = GMP + L-glutamate + AMP + diphosphate + 2 H(+) [RHEA:11680]
  Function: Catalyzes the synthesis of GMP from XMP.
  Evidence for the pathway: by sequence model
